CTNNA3
Type: protein
Organism: Homo sapiens
Identifier: Q9UI47
Protein name: Catenin alpha-3

Targets:
- CTNNA3 up-regulates the quantity of CDH1 by relocalization. PMID 21598020
- CTNNA3 up-regulates the quantity of CTNNB1 by relocalization. PMID 21598020
- CTNNA3 up-regulates the quantity of JUP by relocalization. PMID 21598020